beta-syntrophin
KEGG ortholog K24064
Symbol: SNTB

## Pathways
  Cytoskeleton in muscle cells (map04820)
  Hypertrophic cardiomyopathy (map05410)
  Arrhythmogenic right ventricular cardiomyopathy (map05412)
  Dilated cardiomyopathy (map05414)
  Viral myocarditis (map05416)

## Genes in model organisms
  Homo sapiens (human): SNTB1, SNTB2
  Mus musculus (house mouse): Sntb1, Sntb2
  Drosophila melanogaster (fruit fly): Syn1
  Caenorhabditis elegans (nematode): stn-1
  Rattus norvegicus (rat): Sntb1, Sntb2
  Danio rerio (zebrafish): sntb2, sntb1

## References
  Ahn AH et al. The three human syntrophin genes are expressed in diverse tissues, have distinct chromosomal locations, and each bind to dystrophin and its relatives. J Biol Chem 271:2724-30 (1996) PMID:8576247
